Organism: Homo sapiens

Steps, following the curated links (steps without a link are placed after those that make their inputs):

1. I(1,4,5)P3 is phosphorylated to I(1,3,4,5)P4 by IPMK in the nucleus
In the nucleus, inositol polyphosphate multikinase (IPMK) phosphorylates inositol 1,4,5-trisphosphate (I(1,4,5)P3) to inositol 1,3,4,5-tetrakisphosphate (I(1,3,4,5)P4) (Nalaskowski et al. 2002, Chang et al. 2002, Chang & Majerus 2006).
Reaction: IP3 + ATP => ADP + I(1,3,4,5)P4 + H+
Takes place in: nucleoplasm
Enzyme or catalyst: IPMK, inositol-1,4,5-trisphosphate 3-kinase activity (EC 2.7.1.127)
Where:
  IP3 = 1D-myo-inositol 1,4,5-trisphosphate(6-)
  I(1,3,4,5)P4 = 1D-myo-inositol 1,3,4,5-tetrakisphosphate(8-)
PMID: 12223481, 16293229, 12027805
Follows, from another pathway: I(1,4,5)P3 transports from the cytosol to the nucleus
Followed by: step 2

2. I(1,3,4,5)P4 is phosphorylated to I(1,3,4,5,6)P5 by IPMK in the nucleus
In the nucleus, inositol polyphosphate multikinase (IPMK) phosphorylates inositol 1,3,4,5-tetrakisphosphate (I(1,3,4,5)P4) to inositol 1,3,4,5,6-pentakisphosphate (I(1,3,4,5,6)P5) (Nalaskowski et al. 2002, Chang & Majerus 2006).
Reaction: I(1,3,4,5)P4 + ATP => ADP + I(1,3,4,5,6)P5
Takes place in: nucleoplasm
Enzyme or catalyst: IPMK, inositol-1,3,4,5-tetrakisphosphate 6-kinase activity (EC 2.7.1.151)
Where:
  I(1,3,4,5,6)P5 = myo-inositol 1,3,4,5,6-pentakisphosphate(10-)
PMID: 16293229, 12027805
Follows, from another pathway: I(1,3,4,5)P4 transports from the cytosol to the nucleus
Followed by: step 8, step 5
Leads on, in another pathway, to: I(1,3,4,5,6)P5 transports from the nucleus to the cytosol

3. I(1,3,4,6)P4 is phosphorylated to I(1,3,4,5,6)P5 by IPMK in the nucleus
In the nucleus, inositol polyphosphate multikinase (IPMK) phosphorylates inositol 1,3,4,6-tetrakisphosphate (I(1,3,4,6)P4) to inositol 1,3,4,5,6-pentakisphosphate (I(1,3,4,5,6)P5) (Chang et al. 2002, Chang & Majerus 2006).
Reaction: I(1,3,4,6)P4 + ATP => ADP + H+ + I(1,3,4,5,6)P5
Takes place in: nucleoplasm
Enzyme or catalyst: IPMK, inositol-1,3,4,6-tetrakisphosphate 5-kinase activity (EC 2.7.1.140, 2.7.1.151)
Where:
  I(1,3,4,6)P4 = myo-inositol 1,3,4,6-tetrakisphosphate(8-)
PMID: 12223481, 16293229
Follows, from another pathway: I(1,3,4,6)P4 transports from the cytosol to the nucleus
Followed by: step 8, step 5
Leads on, in another pathway, to: I(1,3,4,5,6)P5 transports from the nucleus to the cytosol

4. I(1,4,5,6)P4 is phosphorylated to I(1,3,4,5,6)P5 by IPMK in the nucleus
In the nucleus, inositol polyphosphate multikinase (IPMK) phosphorylates inositol 1,4,5,6-tetrakisphosphate (I(1,4,5,6)P4) to inositol 1,3,4,5,6-pentakisphosphate (I(1,3,4,5,6)P5) (Nalaskowski et al. 2002, Chang & Majerus 2006).
Reaction: I(1,4,5,6)P4 + ATP => ADP + H+ + I(1,3,4,5,6)P5
Takes place in: nucleoplasm
Enzyme or catalyst: IPMK, inositol-1,4,5,6-tetrakisphosphate 3-kinase activity (EC 2.7.1.151)
Where:
  I(1,4,5,6)P4 = 1D-myo-inositol 1,4,5,6-tetrakisphosphate(8-)
PMID: 16293229, 12027805
Follows, from another pathway: I(1,4,5,6)P4 transports from the ER lumen to the nucleus
Followed by: step 8, step 5
Leads on, in another pathway, to: I(1,3,4,5,6)P5 transports from the nucleus to the cytosol

5. I(1,3,4,5,6)P5 is phosphorylated to IP6 by IPPK (IP5-2K) in the nucleus
In the nucleus, inositol-pentakisphosphate 2-kinase (IPPK - also known as IP5-2K) phosphorylates inositol 1,3,4,5,6-pentakisphosphate (I(1,3,4,5,6)P5) to inositol 1,2,3,4,5,6-hexakisphosphate (IP6) (Verbsky et al. 2002, Brehm et al. 2007, Choi et al. 2007).
Reaction: I(1,3,4,5,6)P5 + ATP => ADP + H+ + IP6
Takes place in: nucleoplasm
Enzyme or catalyst: IPPK, inositol-1,3,4,5,6-pentakisphosphate 2-kinase activity (EC 2.7.1.158)
Where:
  IP6 = myo-inositol hexakisphosphate(12-)
PMID: 12084730, 17702752, 17705785
Follows, from another pathway: I(1,3,4,5,6)P5 transports from the ER lumen to the nucleus
Followed by: step 6
Leads on, in another pathway, to: IP6 transports from the nucleus to the ER lumen

6. IP6 is phosphorylated to 5-PP-IP5 by IP6K1/2 in the nucleus
In the nucleus, inositol hexakisphosphate kinase 1 (IP6K1) and 2 (IP6K2) phosphorylate inositol 1,2,3,4,5,6-hexakisphosphate (IP6) to inositol 5-diphospho-1,2,3,4,6-pentakisphosphate (5-PP-IP5).
The following lists the above proteins with their corresponding literature references: IP6K1 (Saiardi et al. 2001, Mulugu et al. 2007, Draskovic et al. 2008) and IP6K2 (Saiardi et al. 2001, Mulugu et al. 2007, Draskovic et al. 2008).
Reaction: IP6 + ATP => ADP + 5-PP-IP5
Takes place in: nucleoplasm
Enzyme or catalyst: IP6K1/2, inositol hexakisphosphate kinase activity
Where:
  5-PP-IP5 = 5-diphospho-1D-myo-inositol pentakisphosphate(13-)
  IP6K1/2 = any of IP6K1, IP6K2
PMID: 17412958, 11502751, 18355727
Follows, from another pathway: IP6 transports from the cytosol to the nucleus
Followed by: step 7
Leads on, in another pathway, to: 5-PP-IP5 transports from the nucleus to the cytosol

7. 5-PP-IP5 is phosphorylated to 5-PPP-IP5 by IP6K1/2 in the nucleus
In the nucleus, inositol hexakisphosphate kinase 1 (IP6K1) and 2 (IP6K2) phosphorylate inositol 5-diphospho-1,2,3,4,6-pentakisphosphate (5-PP-IP5) to inositol 5-triphospho- 1,2,3,4,6-pentakisphosphate (5-PPP-IP5) (Saiardi et al. 2001, Draskovic et al. 2008) and IP6K2 (Saiardi et al. 2001, Draskovic et al. 2008). While this reaction has been demonstrated to occur in vitro, the extent to which it occurs in vivo is less clear.
Reaction: 5-PP-IP5 + ATP => ADP + 5-PPP-IP5
Takes place in: nucleoplasm
Enzyme or catalyst: IP6K1/2, inositol 5-diphosphate pentakisphosphate 5-kinase activity (EC 2.7.1)
Where:
  5-PPP-IP5 = 5-triphospho-1D-myo-inositol 1,2,3,4,6-pentakisphosphate
PMID: 11502751, 18355727

8. I(1,3,4,5,6)P5 is phosphorylated to 5-PP-IP4 by IP6K1/2 in the nucleus
In the nucleus, inositol hexakisphosphate kinase 1 (IP6K1) and 2 (IP6K2) phosphorylate inositol 1,3,4,5,6-pentakisphosphate (I(1,3,4,5,6)P5) to inositol 5-diphospho-(1,3,4,6)-tetrakisphosphate (5-PP-IP4) (Saiardi et al. 2001, Saiardi et al. 2000, Draskovic et al. 2008).
Reaction: I(1,3,4,5,6)P5 + ATP => ADP + 5-PP-IP4
Takes place in: nucleoplasm
Enzyme or catalyst: IP6K1/2, inositol-1,3,4,5,6-pentakisphosphate kinase activity (EC 2.7.4.21)
Where:
  5-PP-IP4 = 5-diphospho-1D-myo-inositol 1,3,4,6-tetrakisphosphate(11-)
PMID: 10827188, 11502751, 18355727
Follows, from another pathway: I(1,3,4,5,6)P5 transports from the ER lumen to the nucleus
Followed by: step 9
Leads on, in another pathway, to: 5-PP-IP4 transports from the nucleus to the cytosol

9. 5-PP-IP4 is phosphorylated to 1,5-(PP)2-IP3 by IP6K1/2 in the nucleus
In the nucleus, inositol hexakisphosphate kinase 1 (IP6K1) and 2 (IP6K2) phosphorylate5-diphospho-1,3,4,6-tetrakisphosphate (5-PP-IP4) to inositol 1,5-bisdiphospho-3,4,6-trisphosphate (1,5-(PP)2-IP3) (Saiardi et al. 2001, Saiardi et al. 2000, Draskovic et al. 2008).
Reaction: 5-PP-IP4 + ATP => ADP + 1,5-(PP)2-IP3
Takes place in: nucleoplasm
Enzyme or catalyst: IP6K1/2, diphosphoinositol tetrakisphosphate kinase activity (EC 2.7.1)
Where:
  1,5-(PP)2-IP3 = 1,5-bis(diphospho)-1D-myo-inositol 3,4,6-trisphosphate
PMID: 10827188, 11502751, 18355727

10. 1-PP-IP5 is phosphorylated to 1,5-(PP)2-IP4 by IP6K1/2 in the nucleus
In the nucleus, inositol hexakisphosphate kinase 1 (IP6K1) and 2 (IP6K2) phosphorylate 1-diphospho-2,3,4,5,6-pentakisphosphate (1-PP-IP5) to make inositol 1,5-bisdiphospho-2,3,4,6-tetrakisphosphate (1,5-(PP)2-IP4) (Saiardi et al. 2001, Mulugu et al. 2007).
Reaction: H+ + 1-PP-IP5 + ATP => ADP + 1,5-(PP)2-IP4
Takes place in: nucleoplasm
Enzyme or catalyst: IP6K1/2, diphosphoinositol pentakisphosphate kinase activity
Where:
  1-PP-IP5 = 1-diphospho-1D-myo-inositol 2,3,4,5,6-pentakisphosphate(13-)
  1,5-(PP)2-IP4 = 1,5-bis(diphospho)-1D-myo-inositol 2,3,4,6-tetrakisphosphate(13-)
PMID: 17412958, 11502751
Follows, from another pathway: 1/3-PP-IP5 transports from the cytosol to the nucleus
Leads on, in another pathway, to: (PP)2-IP4 transports from the nucleus to the cytosol

Members (4): IP6K1, IP6K2, IPMK, IPPK

Pathway: Synthesis of IPs in the nucleus
Reactome R-HSA-1855191; GO: inositol phosphate metabolic process (GO:0043647)

Part of: Inositol phosphate metabolism

Within the nucleus, inositol polyphosphate multikinase (IPMK), inositol-pentakisphosphate 2-kinase (IPPK), inositol hexakisphosphate kinase 1 (IP6K1) and 2 (IP6K2) produce IP5, IP6, IP7, and IP8 inositol phosphate molecules (Irvine & Schell 2001, Alcazar-Romain & Wente 2008, York 2006, Monserrate and York 2010, Nalaskowski et al. 2002, Chang et al. 2002, Chang & Majerus 2006, Saiardi et al. 2001, Saiardi et al. 2000, Draskovic et al. 2008, Mulugu et al. 2007).
PMID: 12223481, 11331907, 17943301, 10827188, 17412958, 16781889, 20359876, 11502751, 16293229, 12027805, 18355727